MNXR181369: alcohol dehydrogenase [NAD(P)+]

Reaction: (2E)-geranial (MNXM1368412) + NADPH (MNXM738702) = (1R,5S)-carveol (MNXM1371223) + NADP(+) (MNXM5)
Not balanced or not checked.
Compounds:
- (2E)-geranial (MNXM1368412; chebi:16980), C10H16O, charge 0, SMILES CC(C)=CCC/C(C)=C/C=O
- NADPH (MNXM738702; chebi:57783), C21H26N7O17P3, charge -4, SMILES NC(=O)C1=CN([C@@H]2O[C@H](COP(=O)([O-])OP(=O)([O-])OC[C@H]3O[C@@H](N4C=NC5=C4N=CN=C5N)[C@H](OP(=O)([O-])[O-])[C@@H]3O)[C@@H](O)[C@H]2O)C=CC1
- (1R,5S)-carveol (MNXM1371223; chebi:15388), C10H16O, charge 0, SMILES C=C(C)[C@H]1CC=C(C)[C@H](O)C1
- NADP(+) (MNXM5; chebi:58349), C21H25N7O17P3, charge -3, SMILES NC(=O)C1=CC=C[N+]([C@@H]2O[C@H](COP(=O)([O-])OP(=O)([O-])OC[C@H]3O[C@@H](N4C=NC5=C4N=CN=C5N)[C@H](OP(=O)([O-])[O-])[C@@H]3O)[C@@H](O)[C@H]2O)=C1
EC numbers: 1.1.1.71 (alcohol dehydrogenase [NAD(P)(+)])

The same reaction in each source database:
- ModelSEED rxn36034 (alcohol dehydrogenase [NAD(P)+]; ALCOHOL-DEHYDROGENASE-NADP+-RXN.c.metaexp.CPD-260_GERANIAL_NADP_NADPH; alcohol dehydrogenase [NAD(P)]; alcohol:NAD(P)+ oxidoreductase; aldehyde reductase (NADPH/NADH); retinal reductase): NADP + H+ + (+)-trans-Carveol = NADPH + Geranial
